MIR6789 (Homo sapiens): relations recorded in Comparative Toxicogenomics Database

MIR6789 is affected by chromium(6+) [PMID 35101437]; decabromodiphenyl ether [PMID 34166751].